Organism: Polynucleobacter asymbioticus (strain DSM 18221 / CIP 109841 / QLW-P1DMWA-1) (Polynucleobacter necessarius subsp. asymbioticus)

Sub-pathway: (S)-tetrahydrodipicolinate from L-aspartate
Step 3 of 4: 4-hydroxy-tetrahydrodipicolinate synthase, gene dapA (Pnuc_0847), UniProt A4SX51, EC 4.3.3.7
  L-aspartate 4-semialdehyde + pyruvate = (2S,4S)-4-hydroxy-2,3,4,5-tetrahydrodipicolinate + H2O + H(+) [RHEA:34171]
  Location: Cytoplasm
  Function: Catalyzes the condensation of (S)-aspartate-beta-semialdehyde [(S)-ASA] and pyruvate to 4-hydroxy-tetrahydrodipicolinate (HTPA).
  Evidence for the pathway: by sequence model

Sub-pathway: LL-2,6-diaminopimelate from (S)-tetrahydrodipicolinate (succinylase route)
Step 1 of 3: 2,3,4,5-tetrahydropyridine-2,6-dicarboxylate N-succinyltransferase, gene dapD (Pnuc_1458), UniProt A4SYV8, EC 2.3.1.117
  (S)-2,3,4,5-tetrahydrodipicolinate + succinyl-CoA + H2O = (S)-2-succinylamino-6-oxoheptanedioate + CoA [RHEA:17325]
  Location: Cytoplasm
  Evidence for the pathway: by sequence model
Step 3 of 3: Succinyl-diaminopimelate desuccinylase, gene dapE (Pnuc_1459), UniProt A4SYV9, EC 3.5.1.18
  N-succinyl-(2S,6S)-2,6-diaminopimelate + H2O = (2S,6S)-2,6-diaminopimelate + succinate [RHEA:22608]
  Cofactors: Zn(2+), Co(2+)
  Function: Catalyzes the hydrolysis of N-succinyl-L,L-diaminopimelic acid (SDAP), forming succinate and LL-2,6-diaminopimelate (DAP), an intermediate involved in the bacterial biosynthesis of lysine and meso-diaminopimelic acid, an essential component of bacterial cell walls.
  Evidence for the pathway: by sequence model

Pathway: L-lysine biosynthesis via DAP pathway (amino-acid biosynthesis) in Polynucleobacter asymbioticus (strain DSM 18221 / CIP 109841 / QLW-P1DMWA-1) (Polynucleobacter necessarius subsp. asymbioticus).
